Casp2: innate immunity interactions
Curated in InnateDB. Organism: Mus musculus.

Casp2 physically interacts with Traf1 (physical interaction). anti tag coimmunoprecipitation, kidney cell line, PMID 15590671
Casp2 physically interacts with Traf2 (physical interaction). anti tag coimmunoprecipitation, kidney cell line, PMID 15590671
Cleavage reaction involving CASP1 and Casp2 (protein cleavage; CASP1 as enzyme, Casp2 as enzyme target). protease assay, PMID 9078393
Cleavage reaction involving CASP3 and Casp2 (protein cleavage; CASP3 as enzyme, Casp2 as enzyme target). protease assay, PMID 9078393
Cleavage reaction involving CASP4 and Casp2 (protein cleavage; CASP4 as enzyme, Casp2 as enzyme target). protease assay, PMID 9078393
Cleavage reaction involving CASP6 and Casp2 (protein cleavage; CASP6 as enzyme, Casp2 as enzyme target). protease assay, PMID 9078393
Cleavage reaction involving GZMB and Casp2 (protein cleavage; GZMB as enzyme, Casp2 as enzyme target). protease assay, PMID 9078393
Complex of 3 interactors (physical association). anti tag coimmunoprecipitation, kidney cell line, PMID 15590671